efletirizine
Homo sapiens, Comparative Toxicogenomics Database, MeSH C121361

Efletirizine analog results in decreased activity of protein:
- ALOX5 (PMID 15482930)

Efletirizine analog binds to protein:
- HRH1 (PMID 15482930)
